Text mining of the figure suggests these Homo sapiens genes: PPCS, PPCDC, PPAT

Caption: CoA metabolism in the host and in Plasmodium spp.: Substrates, biosynthesis pathway, and regulation. Plasmodium can acquire CoA precursors both within host cells (A) and extracellularly (B). During blood stage development, erythrocytes function as host cells, with plasma being the extracellular space. During the mosquito stage development, parasites are largely extracellular in the insect host, with intracellular transit during the ookinete and sporozoite stages. When parasites are intracellular, they utilize substrates from the extracellular space and the host cell for CoA biosynthesis, primarily via the canonical biosynthesis pathway, where pantothenate is imported into a host cell from the extracellular space (A). Pantothenate is transported by a parasite symporter, then enters the Plasmodium biosynthesis pathway (Plasmodium enzymes shown in black) via phosphorylation by pantothenate kinase (PanK) (B). Phosphopantothenate is subsequently modified by phosphopantothenoylcysteine synthetase (PPCS) and phosphopantothenoylcysteine decarboxylase (PPCDC) to generate phosphopantetheine (P-PanSH). P-PanSH is utilized by phosphopantetheine adenylyltransferase (PPAT) to generate dephospho-CoA, which is dephosphorylated by dephospho-CoA kinase (DPCK) to yield CoA. CoA negatively feeds back on PanK activity, which, together with substrate availability, are checks on CoA synthesis (C). CoA can be utilized for cellular processes or degraded into phosphopantetheine by endogenous hydrolases (D). Phosphopantetheine can enter the CoA synthesis pathway through PPAT, it can passively diffuse back into the host cell, or it can be degraded into pantetheine (PanSH) by endogenous phosphatases (E). PanSH can be converted to P-PanSH by PanK (F). PanSH is imported into host cells and Plasmodium by an unknown transporter protein (G). The host cell utilizes its own suite of CoA biosynthesis and recycling enzymes (host enzymes shown in red) (H). Importantly, P-PanSH produced by the host cell can passively diffuse into the parasite for use in CoA biosynthesis (I). Freely diffusing P-PanSH is available in the extracellular space, where degradation of pathway intermediates is enzymatically regulated (J). Specifically, CoA is converted by hydrolases into P-PanSH, which can then be converted by phosphatases to PanSH. PanSH can be converted into pantothenate in the extracellular space by pantetheinase (K).
Paper: Starving the Beast: Limiting Coenzyme A Biosynthesis to Prevent Disease and Transmission in Malaria. Brendan F. Riske, et al. Int J Mol Sci. 2023 Sep;24(18):13915. PMC10530615, F1
Pathway figure: Starving the Beast: Limiting Coenzyme A Biosynthesis to Prevent Disease and Transmission in Malaria
